Tyrosine; Tryptophan; and Phenylalanine Metabolism in Yersinia pestis CO92
Subsystem of iPC815, a genome-scale metabolic model of Yersinia pestis CO92. It holds 17 reactions and 16 genes.

1. 3-deoxy-D-arabino-heptulosonate 7-phosphate synthetase, EC 2.5.1.54
   D-Erythrose 4-phosphate + H2O + Phosphoenolpyruvate → 2-Dehydro-3-deoxy-D-arabino-heptonate 7-phosphate + Phosphate  (cytosol)
   Genes: YPO_RS17370
   Rhea 14718, 14719; KEGG R01826; MetaNetX MNXR97218

2. 3-dehydroquinate synthase, EC 4.2.3.4
   2-Dehydro-3-deoxy-D-arabino-heptonate 7-phosphate → 3-Dehydroquinate + Phosphate  (cytosol)
   Genes: aroB
   Rhea 21968, 21970; KEGG R03083; MetaNetX MNXR97447

3. Shikimate dehydrogenase, EC 1.1.1.25, 1.1.1.282
   3-Dehydroshikimate + H+ + Nicotinamide adenine dinucleotide phosphate - reduced ⇌ Nicotinamide adenine dinucleotide phosphate + Shikimate  (cytosol)
   Genes: aroE or YPO_RS09045
   Rhea 17739, 17738; KEGG R02413; MetaNetX MNXR104378

4. Shikimate kinase, EC 2.7.1.71
   ATP + Shikimate → ADP + H+ + Shikimate 5-phosphate  (cytosol)
   Genes: aroL
   Rhea 13121, 13122; KEGG R02412; MetaNetX MNXR104379

5. 3-phosphoshikimate 1-carboxyvinyltransferase, EC 2.5.1.19
   Phosphoenolpyruvate + Shikimate 5-phosphate ⇌ 5-O-(1-Carboxyvinyl)-3-phosphoshikimate + Phosphate  (cytosol)
   Genes: aroA
   Rhea 21259, 21257; KEGG R03460; MetaNetX MNXR103226

6. Chorismate synthase, EC 4.2.3.5
   5-O-(1-Carboxyvinyl)-3-phosphoshikimate → Chorismate + Phosphate  (cytosol)
   Genes: aroC
   Rhea 21020, 21023; KEGG R01714; MetaNetX MNXR96709

7. Anthranilate synthase, EC 4.1.3.27
   Chorismate + L-Glutamine → Anthranilate + L-Glutamate + H+ + Pyruvate  (cytosol)
   Genes: trpD and YPO_RS12045
   Rhea 21734, 21733; KEGG R00986; MetaNetX MNXR95843

8. Anthranilate phosphoribosyltransferase, EC 2.4.2.18
   Anthranilate + 5-Phospho-alpha-D-ribose 1-diphosphate → Diphosphate + N-(5-Phospho-D-ribosyl)anthranilate  (cytosol)
   Genes: trpD
   Rhea 11771, 11770; KEGG R01073; MetaNetX MNXR95842

9. Phosphoribosylanthranilate isomerase (irreversible), EC 5.3.1.24
   N-(5-Phospho-D-ribosyl)anthranilate → 1-(2-Carboxyphenylamino)-1-deoxy-D-ribulose 5-phosphate  (cytosol)
   Genes: trpCF
   Rhea 21543, 21542; KEGG R03509; MetaNetX MNXR103156

10. Indole-3-glycerol-phosphate synthase, EC 4.1.1.48
   1-(2-Carboxyphenylamino)-1-deoxy-D-ribulose 5-phosphate + H+ → C'-(3-Indolyl)-glycerol 3-phosphate + CO2 + H2O  (cytosol)
   Genes: trpCF
   Rhea 23476, 23479; KEGG R03508; MetaNetX MNXR100814

11. Tryptophan synthase (indoleglycerol phosphate), EC 4.2.1.20
   C'-(3-Indolyl)-glycerol 3-phosphate + L-Serine → Glyceraldehyde 3-phosphate + H2O + L-Tryptophan  (cytosol)
   Genes: trpA and trpB
   Rhea 10535, 10533; KEGG R02722; MetaNetX MNXR104343

12. Tryptophan synthase (indoleglycerol phosphate), EC 4.1.2.8, 4.2.1.20
   C'-(3-Indolyl)-glycerol 3-phosphate → Glyceraldehyde 3-phosphate + Indole  (cytosol)
   Genes: trpA and trpB
   Rhea 14082, 14081; KEGG R02340; MetaNetX MNXR99889

13. Tryptophan synthase (indole), EC 4.2.1.122, 4.2.1.20
   Indole + L-Serine → H2O + L-Tryptophan  (cytosol)
   Genes: trpA and trpB
   Rhea 26436, 26435; KEGG R00674; MetaNetX MNXR104946

14. Tyrosine transaminase, EC 2.6.1.57, 2.6.1.5, 2.6.1.9, 2.6.1.1
   2-Oxoglutarate + L-Tyrosine ⇌ 3-(4-Hydroxyphenyl)pyruvate + L-Glutamate  (cytosol)
   Genes: YPO_RS02620 or YPO_RS08045
   Rhea 15094, 15096; KEGG R00734; MetaNetX MNXR105000

15. Phenylalanine transaminase, EC 2.6.1.57, 2.6.1.5, 2.6.1.9, 2.6.1.1
   2-Oxoglutarate + L-Phenylalanine ⇌ L-Glutamate + Phenylpyruvate  (cytosol)
   Genes: YPO_RS08045 or YPO_RS02620 or YPO_RS20590
   Rhea 25153, 25155; KEGG R00694; MetaNetX MNXR126234

16. Chorismate mutase, EC 5.4.99.5
   Chorismate → Prephenate  (cytosol)
   Genes: tyrA
   Rhea 13897, 13899; KEGG R01715; MetaNetX MNXR96708

17. Prephenate dehydrogenase, EC 1.3.1.12
   Nicotinamide adenine dinucleotide + Prephenate → 3-(4-Hydroxyphenyl)pyruvate + CO2 + Nicotinamide adenine dinucleotide - reduced  (cytosol)
   Genes: tyrA
   Rhea 13872, 13870; KEGG R01728; MetaNetX MNXR103121